Coordination of RNA Processing Regulation by Signal Transduction Pathways
Coordination of RNA Processing Regulation by Signal Transduction Pathways. Veronica Ruta, et al. Biomolecules. 2021 Oct;11(10):1475. PMC8533259, F3

Regulation of splicing by the DNA damage pathway. (A) DNA damage caused by UV irradiation activates the ATR kinase, which promotes the hyperphosphorylation of the CTD domain of RNAPII, thus reducing its elongation rate. A slow elongation rate favors the premature termination of the pre-mRNA and production of a short and non-coding transcript, as in the case of ASCC3 (activating signal cointegrator complex subunit 3). The short, non-coding ASCC3 then induces the recovery of transcription after resolution of the DNA lesion. (B) Treatment with camptothecin or cisplatin disrupt the interaction of EWS with the spliceosome-associated YB-1 protein, resulting in the skipping of several exons in the MDM2 transcript. The resulting isoforms are unable to interact with P53; thus, P53 is stabilized and induces the expression of downstream targets involved in apoptosis and cell cycle arrest.

Text mining of the figure suggests these Homo sapiens genes: ASCC3, MDM2, ATR
Text mining of the figure suggests these Mus musculus genes: Ascc3, Mdm2, Atr, su
